EC 4.2.1.91: arogenate dehydratase

Reaction catalysed:
- L-arogenate + H(+) = L-phenylalanine + CO2 + H2O
Other names: carboxycyclohexadienyl dehydratase
Comments:
- Also acts on prephenate and D-prephenyllactate. cf. EC 4.2.1.51.
Class: Lyases (EC 4.-.-.-) > Carbon-oxygen lyases (EC 4.2.-.-) > Hydro-lyases (EC 4.2.1.-)
Rhea reactions: L-arogenate + H(+) = L-phenylalanine + CO2 + H2O (RHEA:12536)
Pathways recorded on its proteins:
- Amino-acid biosynthesis; L-phenylalanine biosynthesis; L-phenylalanine from L-arogenate (10)
- Amino-acid biosynthesis; L-phenylalanine biosynthesis; phenylpyruvate from prephenate (4)

Swiss-Prot proteins (10 in 3 organisms):
- Arabidopsis thaliana (Mouse-ear cress): ADT1 (Q9SA96), ADT2 (Q9SSE7), ADT3 (Q9ZUY3), ADT4 (O22241), ADT5 (Q9FNJ8), ADT6 (Q9SGD6)
- Petunia hybrida (Petunia): ADT1 (D3U715), ADT2 (D3U716), ADT3 (D3U717)
- Pseudomonas aeruginosa (strain ATCC 15692 / DSM 22644 / CIP 104116 / JCM 14847 / LMG 12228 / 1C / PRS 101 / PAO1): pheC (Q01269)
